MNXR184663: reaction in the MetaNetX namespace

Reaction: 2-oxoglutarate + CO2 + (2S,3S,7R)-2-amino-3-amino-7-hydroxy-8-(2-iminoimidazolidin-4-yl)octanoyl-[GdnH polyketide synthase] + 8 NADP(+) + 2 ACP + 6 H2O = an aminomalonyl-[L-seryl-carrier protein] + guanidinoacetate + 2 Malonyl-acyl-carrierprotein- + 8 NADPH + L-glutamate
Not balanced or not checked.

The same reaction in each source database:
- ModelSEED rxn42542: 8 NADPH + L-Glutamate + 9 H+ + Glycocyamine + 2 Malonyl-acyl-carrierprotein- + Aminomalonyl-PCP = 6 H2O + 8 NADP + CO2 + 2-Oxoglutarate + 2 ACP + Loaded-GdnH
